rhto: Sesquiterpenoid and triterpenoid biosynthesis
Organism: Rhodotorula toruloides
3 reactions and 2 genes.

reaction | equation | compartment | EC | gene rule | PMID
r_1010: squalene epoxidase (NAD) | H+ + NADH + oxygen + squalene → (S)-2,3-epoxysqualene + H2O + NAD | endoplasmic reticulum | 1.14.14.17 | RHTO_01745 | -
r_1011: squalene epoxidase (NADP) | H+ + NADPH + oxygen + squalene → (S)-2,3-epoxysqualene + H2O + NADP(+) | endoplasmic reticulum | 1.14.14.17 | RHTO_01745 | -
r_1012: squalene synthase | 2 farnesyl diphosphate + H+ + NADPH → 2 diphosphate + NADP(+) + squalene | cytoplasm | 2.5.1.21 | RHTO_02590 | -

Genes: RHTO_01745, RHTO_02590